probable ferredoxin (PA3491); also called rnfC

Organism: Pseudomonas aeruginosa PAO1
Location: Cytoplasmic
Specific function: electron carrier activity, 4 iron, 4 sulfur cluster binding, iron-sulfur cluster binding, oxidoreductase activity, acting on NAD(P)H

Gene Ontology:
Component: membrane
Function: electron carrier activity; 4 iron, 4 sulfur cluster binding; iron-sulfur cluster binding; oxidoreductase activity, acting on NAD(P)H